Oxytocin signaling
Organism: Homo sapiens. WikiPathways WP2889.
Classified as: neuron; myometrial cell; mammary gland epithelial cell; oxytocin signaling pathway

This pathway shows a high-level overview of oxytocin signaling.

Interactions (the order is not curated; it follows the arrows of the diagram):
1. Oxytocin leads to OXTR
2. OXTR leads to GNAQ
3. GNAQ leads to PLC (PLCD1)
4. GNAQ leads to [MAPK signaling pathway] (dashed line)
5. PLC (PLCD1) leads to DAG
6. PLC (PLCD1) leads to IP3
7. DAG leads to PKC isozyme family
8. PKC isozyme family leads to CD38
9. PKC isozyme family leads to [Protein synthesis] (dashed line)
10. CD38 leads to Ca²⁺ (dashed line)
11. Ca²⁺ leads to [Oxytocin release (OXT neurons)] (dashed line)
12. IP3 leads to [Contraction (myometrial cell, mammary gland myoepithelial cell)] (dashed line)

Genes and proteins (4): PLCD1, OXTR, CD38, GNAQ

Metabolites: Ca²⁺ (CHEBI:29108), Oxytocin (CHEBI:7872), IP3 (PubChem-compound 439456), DAG (CHEBI:49172)

Linked pathways: Contraction (myometrial cell, mammary gland myoepithelial cell); Oxytocin release (OXT neurons); Protein synthesis; MAPK signaling pathway
Notes on components:
- GNAQ: "Gq" originally